USA300HOU_1563 regulon
Staphylococcus aureus subsp. aureus USA300_TCH1516, Abasy Atlas

Targets (1):
- USA300HOU_0622, staphylococcal accessory regulator A
